# germacra-1(10),4,11(13)-trien-12-oate,[reduced NADPH---hemoprotein reductase]:oxygen oxidoreductase (6alpha-hydroxylating)
KEGG reaction R12131

Equation
Germacrene A acid + [Reduced NADPH---hemoprotein reductase] + Oxygen <=> 6alpha-Hydroxygermacra-1(10),4,11(13)-trien-12-oate + [Oxidized NADPH---hemoprotein reductase] + H2O

Compounds
* H2O (C00001, H2O)
* Oxygen (C00007, O2)
* [Reduced NADPH---hemoprotein reductase] (C03024)
* [Oxidized NADPH---hemoprotein reductase] (C03161)
* Germacrene A acid (C19678, C15H22O2)
* 6alpha-Hydroxygermacra-1(10),4,11(13)-trien-12-oate (C21922, C15H22O3)

Substrate-product pairs
* Germacrene A acid / 6alpha-Hydroxygermacra-1(10),4,11(13)-trien-12-oate (RC00524)

Enzymes
* costunolide synthase (EC 1.14.14.150)

Comment
* the first step of two-step reaction (see R09575, R12131+R12132)

Cross-references
* RHEA: 56991
